EPB41L3: innate immunity interactions
Curated in InnateDB. Organism: Homo sapiens.

EPB41L3 interacts with ELAVL1 (physical association; EPB41L3 rna). anti bait coimmunoprecipitation, epithelial cell, cervical cancer cell line, PMID 19322201
EPB41L3 interacts with Stat3 (physical association). pull down, epithelial cell, embryonic kidney cell line, PMID 24013128